Automatic matches of the figure's words to Homo sapiens gene names (unchecked): GEM, TF, MYC, TFAP2A, E2F1, RXRA, SP1, AR
Automatic matches of the figure's words to Mus musculus gene names (unchecked): Gem, Myc, Tfap2a, E2f1, Rxra, Sp1, Ar

Caption: (a) Reconstruction process of LCSC and non-LCSC GEMs. Transcriptome and metabolome data were integrated with a generic human GEM, HMR 2.0. During the GEM reconstruction process, draft GEMs were examined and validated by simulating the predefined 56 metabolic tasks under the cultivation condition of RPMI-1640 medium (). The GrowMatch gap-filling algorithm was performed to enable the cell type-specific GEMs to demonstrate growth. Reactions involved in lipid and amino acid metabolisms were more included in LCSC GEMs, whereas keratan sulfate biosynthetic pathway (largely mediated by MAN1A1) was more represented in non-LCSC GEMs. (b) Scheme of metabolic simulation using flux response analysis of the LCSC and non-LCSC GEMs to predict transcription factors regulating biomass generation (i.e., cell growth rate). The mean flux value (purple line) of each reaction was used when calculating the correlation between each reaction’s flux value and cell growth rate. In the right panel, upon prediction of reactions with flux values positively correlated with cell growth rate (red lines). Transcription factors (TF) that are known to bind to and regulate genes of the predicted reactions were next searched from RegNetwork. (c) Transcription factors that potentially regulate genes responsible for the metabolic reactions with flux values positively correlated with cell growth rate. Names of the top 10 transcription factors (out of 184 transcription factors) are presented.
Paper: Systems approach to characterize the metabolism of liver cancer stem cells expressing CD133. Wonhee Hur, et al. Sci Rep. 2017;7:45557. PMC5377334, F3
Pathway figure: Systems approach to characterize the metabolism of liver cancer stem cells expressing CD133
